(2S)-3-sulfopropanediol dehydratase activating enzyme
KEGG ortholog K25263
Symbol: hpfH

Reactions catalysed:
(2S)-2,3-Dihydroxypropane-1-sulfonate <=> 3-Oxopropane-1-sulfonate + H2O (R12762)

Pathways:
Sulfoquinovose metabolism (map00566)
